Xylobiose (cpd01144) in ModelSEED biochemistry

formula C10H18O9, charge 0, mass 282.0; SMILES OC1OC[C@@H](O[C@@H]2OC[C@@H](O)[C@H](O)[C@H]2O)[C@H](O)[C@H]1O; InChIKey LGQKSQQRKHFMLI-WSNPFVOISA-N

Synonyms: (1,4)-beta-xylobiose; (Xyl)2; 1,4-beta-Xylobiose; 4-O-beta-D-Xylopyranosyl-D-xylose; 4-O-beta-D-xylopyranosyl-D-xylopyranose; D-xylobiose; Xylbeta(1,4)Xyl; Xylbeta(1->4)Xyl

KEGG C01630; MetaCyc CPD-13037; ChEBI 28309; BiGG xylb

Formed in:
- H2O [inside] + ATP [inside] + Xylobiose [outside] => ADP [inside] + Phosphate [inside] + H+ [inside] + Xylobiose [inside] (rxn18504, EC 3.6.3.18)
- Xylobiose [outside] <=> Xylobiose [inside] (rxn28576)
Consumed in:
- H2O + Xylobiose <=> 2 Xylose (rxn11293)
- O2 + Xylobiose => H2O2 + D-xylobiono-1,5-lactone (rxn54696)